JAK1 (Janus kinase 1)
Homo sapiens, PhosphoSitePlus kinase-substrate dataset

Notation: residue and position, then seven residues on each side, with modifiable residues in lower case

Substrates (9):
- H3C1 (H3 clustered histone 1): Y41 GVkkPHryrPGtVAL in Histone (in vivo)
- STAT1 (signal transducer and activator of transcription 1): Y701 DGPkGtGyIktELIs (in vivo)
- SIRT1 (sirtuin 1): Y280 FRSRDGIyARLAVDF in SIR2 (in vivo); Y301 QAMFDIEyFRKDPRP in SIR2 (in vivo)
- CD274 (CD274 molecule): Y112 KLQDAGVyRCMISYG in V-set (in vivo and in vitro)
- MAP3K5 (mitogen-activated protein kinase kinase kinase 5): Y718 IPERDSRySQPLHEE in Pkinase (in vitro)
- SNX8 (sorting nexin 8): Y126 MLLHkFPyRMVPALP in PX (in vivo); Y95 LFLKHVEyEVSSQRF (in vivo)
- RIPK1 (receptor interacting serine/threonine kinase 1): Y384 kLQDEANyHLyGsRM (in vivo)
- EIF2AK3 (eukaryotic translation initiation factor 2 alpha kinase 3): Y585 NDIkNSGyISRYLTD (in vivo and in vitro); Y619 NKVDDCNyAIkRIRL in Pkinase (in vivo and in vitro)
- STAT5A (signal transducer and activator of transcription 5A): Y694 LAkAVDGyVkPQIkQ (in vivo)
